Text mining of the figure suggests these Homo sapiens genes: NAPRT, NMNAT1, NMNAT3, NMNAT2, NMRK1, NMRK2, NADSYN1, NAMPT, TDO2, IDO1, AFMID, KYNU, PARP4, PARP6, PARP1, PARP3, PARP2, ART3, ART4, KMO, QPRT, PNP, HAAO, SIRT3, SIRT5, SIRT2, SIRT1, SIRT6, SIRT4, SIRT7, TRPT1, CD38, BST1, ACMSD
Text mining of the figure suggests these Mus musculus genes: Naprt, Nmnat1, Nmnat3, Nmnat2, Nmrk1, Nmrk2, Nadsyn1, Nampt, Tdo2, Ido1, Afmid, Kynu, Parp4, Parp6, Parp1, Parp3, Parp2, Art1, Art3, Art4, Kmo, Qprt, Pnp, Haao, Sirt3, Sirt5, Sirt2, Sirt1, Sirt6, Sirt4, Sirt7, Trpt1, Cd38, Bst1, Acmsd

Caption: The NAD+ de novo synthesis pathway and NAD+ salvage pathway. Yellow arrows depict known genes with biallelic pathogenic variants in humans. Adapted from Shi, H., Enriquez, A., Rapadas, M., Martin, E. M. M. A., Wang, R., Moreau, J., Lim, C. K., Szot, J. O., Ip, E., Hughes, J. N., Sugimoto, K., Humphreys, D. T., McInerney‐Leo, A. M., Leo, P. J., Maghzal, G. J., Halliday, J., Smith, J., Colley, A., Mark, P. R., Collins, F., Sillence, D. O., Winlaw, D. S., Ho, J. W. K., Guillemin, G. J., Brown, M. A., Kikuchi, K., Thomas, P. Q., Stocker, R., Giannoulatou, E., Chapman. G., Duncan, E. L., Sparrow, D. B., Dunwoodie, S. L. (2017). NAD deficiency, congenital malformations, and niacin supplementation. New England Journal of Medicine, 377(6), supplementary appendix, p.16. Copyright © 2017 Massachusetts Medical Society. Reprinted with permission
Paper: NAD+ deficiency in human congenital malformations and miscarriage: A new model of pleiotropy. Paul R. Mark. Am J Med Genet A. 2022 Sep;188(9):2834-2849. PMC9541200, F2
Pathway figure: NAD+ deficiency in human congenital malformations and miscarriage: A new model of pleiotropy
